An enzyme class
Reactions measured:
- H2O + S-Ribosyl-L-homocysteine <-> D-Ribose + L-Homocysteine
- S-Ribosyl-L-homocysteine <-> Homocysteine + 4,5-Dihydroxy-2,3-pentanedione
- 2(S)-Amino-4-[(2S,4S)-2,4,5-trihydroxy-3-oxo-pentylsulfanyl]-butyric acid <-> Homocysteine + 4,5-Dihydroxy-2,3-pentanedione

EC 4.4.1.21, S-ribosylhomocysteine lyase (SABIO-RK enzyme)
Other names: S-(5-deoxy-D-ribos-5-yl)-L-homocysteine L-homocysteine-lyase [(4S)-4,5-dihydroxypentan-2,3-dione-forming]; S-ribosylhomocysteinase; LuxS
Class: Lyases > Carbon-sulfur lyases > Carbon-sulfur lyases